Organism: Agrobacterium fabrum (strain C58 / ATCC 33970) (Agrobacterium tumefaciens (strain C58))

Sub-pathway: 2,5-dioxopentanoate from D-glucarate
Step 2 of 2: Probable 5-dehydro-4-deoxyglucarate dehydratase, gene Atu3140, UniProt Q8UB77, EC 4.2.1.41
  5-dehydro-4-deoxy-D-glucarate + H(+) = 2,5-dioxopentanoate + CO2 + H2O [RHEA:24608]
  Evidence for the pathway: by sequence model

Pathway: D-glucarate degradation (carbohydrate acid metabolism) in Agrobacterium fabrum (strain C58 / ATCC 33970) (Agrobacterium tumefaciens (strain C58)).
